tp53bp2a (ZFIN:ZDB-GENE-040516-8)
GO-CAM causal activity model. Organism: Danio rerio.

Annotated activities:
- tp53bp2a acts causally upstream of or within chordate embryonic development [mutant phenotype: PMID 24362258]
- tp53bp2a acts causally upstream of or within negative regulation of phosphatidylinositol 3-kinase/protein kinase B signal transduction [mutant phenotype: PMID 24362258]